Drug group: Vinca alkaloid antineoplastic
KEGG drug group DG01965

## Class
  Antineoplastic

## Members
  Vinblastine
  D08675  Vinblastine (INN)
  D01068  Vinblastine sulfate (JP18/USP)  <JP/US>
  Vincristine
  D08679  Vincristine (INN)
  D02197  Vincristine sulfate (JP18/USP)  <JP/US>
  Vindesine
  D06304  Vindesine (USAN/INN)
  D01769  Vindesine sulfate (JAN/USAN)  <JP>
  Vinorelbine
  D08680  Vinorelbine (INN)
  D01935  Vinorelbine tartrate (USP); Vinorelbine ditartrate (JAN)  <JP/US>
  D09032  Vinflunine ditartrate (USAN)
  D10434  Vintafolide (USAN/INN)
  D06305  Vinepidine sulfate (USAN)
  D06306  Vinglycinate sulfate (USAN)
  D06307  Vinleurosine sulfate (USAN)
  D06308  Vinrosidine sulfate (USAN)
  D06309  Vinzolidine sulfate (USAN)

## Comment
  ATC code: L01CA
